smad2 (ZFIN:ZDB-GENE-990603-7)
GO-CAM causal activity model. Organism: Danio rerio.

Annotated activities:
- smad2 has DNA-binding transcription factor activity, RNA polymerase II-specific [mutant phenotype: PMID 17306248]
- smad2 acts causally upstream of or within neural plate anterior/posterior regionalization [genetic interaction: PMID 26041917]
- smad2 acts causally upstream of or within regulation of DNA-templated transcription [physical interaction: PMID 21159776]
- smad2 acts causally upstream of or within regulation of transcription by RNA polymerase II [genetic interaction: PMID 17306248]
- smad2 acts causally upstream of or within positive regulation of oocyte development [mutant phenotype: PMID 18838125]
- smad2 acts causally upstream of or within negative regulation of transcription by RNA polymerase II [mutant phenotype: PMID 17306248]
- smad2 has protein binding; input net1 [physical interaction: PMID 28778986]
- smad2 has protein binding; input bptf [physical interaction: PMID 26041917]
- smad2 has sequence-specific DNA binding [direct assay: PMID 23950494]